O-citrylserine synthase
KEGG ortholog K28704
Symbol: acsD, pvsD
EC: 6.3.2.-

[Pathways]
Biosynthesis of various siderophores (map00975)
Metabolic pathways (map01100)
Biosynthesis of secondary metabolites (map01110)

[Modules]
Achromobactin biosynthesis, serine + citrate => achromobactin (M01058)
Vibrioferrin biosynthesis, serine + citrate => vibrioferrin (M01059)
